multiple organisms: enzymatic reactions outside pathways, EC 1.14 (part 3 of 4)

Source: MetaCyc

Reactions (part 3 of 4):
- (E)-(indol-3-yl)acetaldehyde oxime + oxygen + a reduced [NADPH-hemoprotein reductase] => 2-hydroxy-2-(1H-indol-3-yl)acetonitrile + 2 H2O + an oxidized [NADPH-hemoprotein reductase] (EC 1.14.14.M40; RXN-20041)
   enzyme: (E)-(indol-3-yl)acetaldehyde oxime monooxygenase [2-hydroxy-2-(1H-indol-3-yl)acetonitrile-forming], gene not recorded (protein cytochrome P-450 CYP71A12)
- a C21-steroid + oxygen + a reduced [NADPH-hemoprotein reductase] => a 17α-hydroxy-C21-steroid + H2O + an oxidized [NADPH-hemoprotein reductase] (EC 1.14.14.19; STEROID-17-ALPHA-MONOOXYGENASE-RXN)
   enzyme: steroid 17-alpha-hydroxylase/17,20 lyase [Homo sapiens], encoded by CYP17A1 (P05093); located in membrane, endoplasmic reticulum
- thymine + oxygen + FMNH2 + NADH => (Z)-2-methylureidoacrylate + H2O + FMN + NAD+ + H+ (EC 1.14.99.46; RXN-12886)
   enzyme: thymine oxygenase [Escherichia coli], encoded by rutA (b1012)
- butan-2-one + oxygen + NADH + H+ <=> 1-hydroxy-2-butanone + NAD+ + H2O (EC 1.14.13.M31; RXN-17575)
   enzyme: butan-2-one 1-monooxygenase [Mycolicibacterium goodii], encoded by mimD (E9RFT2) + mimB (E9RFT0) + mimA (E9RFS9) + mimC (E9RFT1)
- cellulose + oxygen + a reduced b-type cytochrome => [(1→4)-β-D-glucosyl]n-1-(1→4)-D-glucono-1,5-lactone + a cellodextrin + an oxidized b-type cytochrome + H2O (EC 1.14.99.54; RXN-18076)
   enzyme: lytic cellulose monooxygenase [Thermothelomyces thermophilus], encoded by LPMO9A (A0A0H4K9X4); cofactors: Cu2+
- (E)-(indol-3-yl)acetaldehyde oxime + oxygen + a reduced [NADPH-hemoprotein reductase] => dehydro(indole-3-yl)acetonitrile + 3 H2O + an oxidized [NADPH-hemoprotein reductase] (EC 1.14.14.M36; RXN-19835)
   enzyme: indole-3-acetaldoxime dehydratase [Arabidopsis thaliana], encoded by CYP71A13 (At2g30770)
- phylloquinone + 3 reduced [NADPH-hemoprotein reductase] + 3 oxygen => ω-carboxyphylloquinone + 3 oxidized [NADPH-hemoprotein reductase] + 4 H2O + H+ (EC 1.14.14.78; RXN-19684)
   enzyme: phylloquinone ω-hydroxylase [Homo sapiens], encoded by CYP4F2 (P78329)
- 11-oxo-β-amyrin + 3 reduced [NADPH-hemoprotein reductase] + 3 oxygen => glycyrrhetinate + 3 oxidized [NADPH-hemoprotein reductase] + 4 H2O + H+ (EC 1.14.14.115; RXN-13506)
   enzyme: 11-oxo-β-amyrin 30-oxidase [Glycyrrhiza uralensis], encoded by CYP72A154 (H1A988)
- a 1H-pyrrole-2-carbonyl-[PltL prolyl-carrier protein] + 2 chloride + 2 oxygen + 2 FADH2 => a 4,5-dichloro-1H-pyrrole-2-carbonyl-[PltL prolyl-carrier protein] + 4 H2O + 2 FAD (EC 1.14.19.56; RXN-19067)
   enzyme: pyrrolyl-2-carboxyl-S-[peptidyl-carrier protein] chlorinase [Pseudomonas protegens], encoded by pltA (PFL_2787); cofactors: NADH
- (E)-8-(methylsulfanyl)octanal oxime + oxygen + a reduced [NADPH-hemoprotein reductase] + glutathione => (E)-1-(glutathion-S-yl)-N-hydroxy-ω-(methylsulfanyl)octan-1-imine + 2 H2O + an oxidized [NADPH-hemoprotein reductase] (EC 1.14.14.43; RXN-18163)
   enzyme: 8-methylthiooctanaldoxime monooxygenase [Arabidopsis thaliana], encoded by CYP83A1 (At4g13770)
- (-)-9β-pimara-7,15-diene + 3 oxygen + 3 reduced [NADPH-hemoprotein reductase] => (-)-9β-pimara-7,15-dien-19-oate + 3 oxidized [NADPH-hemoprotein reductase] + 4 H2O + H+ (EC 1.14.14.111; RXN-12883)
   enzyme: 9β-pimara-7,15-diene monooxygenase [Oryza sativa], encoded by CYP99A3 (Os04g0178400); activated by (-)-jasmonate
- testosterone + 2 reduced ferredoxin [iron-sulfur] cluster + oxygen + 2 H+ => 1α-hydroxytestosterone + 2 oxidized ferredoxin [iron-sulfur] cluster + H2O (EC 1.14.15.19; RXN-17520)
   enzyme: testosterone 1α hydroxylase [Sorangium cellulosum So ce56], encoded by A9FDB7 (sce1588)
- ent-kaurene + 3 oxygen + 3 reduced [NADPH-hemoprotein reductase] => ent-kaur-16-en-19-oate + 4 H2O + 3 oxidized [NADPH-hemoprotein reductase] + H+ (EC 1.14.14.86; RXN-13190)
   enzyme: ent-kaur-16-en-19-al oxidase [Arabidopsis thaliana], encoded by KO (At5g25900)
- L-tryptophan + 2 reduced [NADPH-hemoprotein reductase] + 2 oxygen => (E)-(indol-3-yl)acetaldehyde oxime + 2 oxidized [NADPH-hemoprotein reductase] + 3 H2O + CO2 (EC 1.14.14.156; RXN-1402)
   enzyme: L-tryptophan N-monooxygenase [Arabidopsis thaliana], encoded by CYP79B2 (At4g39950), CYP79B3 (At2g22330)
- a 14α-methylsteroid + 3 oxygen + 6 reduced ferredoxin [iron-sulfur] cluster + 5 H+ => a Δ14steroid + formate + 4 H2O + 6 oxidized ferredoxin [iron-sulfur] cluster (EC 1.14.15.36; RXN-20136)
   enzyme: sterol 14α-demethylase [Methylococcus capsulatus], encoded by cyp51 (Q603T8)
- a [histone H3] N6,N6,N6-trimethyl-L-lysine-4 + 3 2-oxoglutarate + 3 oxygen => a [histone H3]-L-lysine-4 + 3 succinate + 3 formaldehyde + 3 CO2 (EC 1.14.11.67; RXN-20594)
   enzyme: [histone H3]-N6,N6,N6-trimethyl-L-lysine-4 demethylase [Homo sapiens], encoded by KDM5C (P41229); cofactors: Fe2+; inhibited by KODAM-25; located in cytosol, nuclear lumen, nucleus
   enzyme: istone H3]-N6,N6,N6-trimethyl-L-lysine-4 demethylase [Homo sapiens], encoded by KDM5A (P29375); cofactors: Fe2+; inhibited by KODAM-25; located in nucleolus, nucleus
   enzyme: [histone H3]-N6,N6,N6-trimethyl-L-lysine-4 demethylase [Homo sapiens], encoded by KDM5D (Q9BY66); cofactors: Fe2+; inhibited by KODAM-25; located in nucleus, nucleolus
   enzyme: [histone H3]-N6,N6,N6-trimethyl-L-lysine-4 demethylase [Homo sapiens], encoded by KDM5B (Q9UGL1); cofactors: Fe2+; inhibited by KODAM-25; located in cytosol, nucleus
- 4-hydroxybenzoate + 2 bromide + 2 oxygen + 2 NADPH + 5 H+ => 2,4-dibromophenol + CO2 + 4 H2O + 2 NADP+ (EC 1.14.19.55; RXN-19063)
   enzyme: 4-hydroxybenzoate brominase (decarboxylating) [Marinomonas mediterranea MMB-1], encoded by bmp5 (Marme_4093); cofactors: FAD
   enzyme: 4-hydroxybenzoate brominase (decarboxylating) [Pseudoalteromonas luteoviolacea 2ta16], encoded by bmp5 (PL2TA16_01239); cofactors: FAD
   enzyme: 4-hydroxybenzoate brominase (decarboxylating) [Hormoscilla spongeliae SP12], encoded by bmp5 (A0A1S6M1M2)
- (E)-7-(methyltsulfanyl)heptanal oxime + oxygen + a reduced [NADPH-hemoprotein reductase] + glutathione => (E)-1-(glutathion-S-yl)-N-hydroxy-ω-(methylsulfanyl)heptan-1-imine + 2 H2O + an oxidized [NADPH-hemoprotein reductase] (EC 1.14.14.43; RXN-18160)
   enzyme: 7-methylthioheptanaldoxime monooxygenase [Arabidopsis thaliana], encoded by CYP83A1 (At4g13770)
- dTDP-β-L-evernosamine + 2 NADPH + H+ + 2 oxygen => dTDP-2,3,6-trideoxy-3-C-methyl-4-O-methyl-3-nitroso-β-L-arabino-hexopyranose + 2 NADP+ + 3 H2O (EC 1.14.13.187; RXN-15230)
   enzyme: L-evernosamine nitrososynthase [Micromonospora carbonacea], encoded by evdC (MCAG_03664)
- tigecycline + oxygen + NADPH + H+ => 11-hydroxytigecycline + H2O + NADP+ (EC 1.14.13.231; RXN-17969)
   enzyme: tigecycline 11a-momooxygenase [Bacteroides fragilis], encoded by tetX (Q01911); located in cytosol
- L-tyrosine + 2 oxygen + 2 reduced [NADPH-hemoprotein reductase] => (E)-(4-hydroxyphenyl)acetaldehyde oxime + 2 oxidized [NADPH-hemoprotein reductase] + CO2 + 3 H2O (EC 1.14.14.36; RXN-13187)
   enzyme: tyrosine N-monooxygenase [Sorghum bicolor], encoded by CYP79A1 (Q43135); located in membrane
   enzyme: tyrosine N-monooxygenase [Sinapis alba], encoded by CYP79B1 (O81345)
- a [histone H3]-N6,N6-dimethyl-L-lysine-4 + 2 H2O + 2 oxidized unknown electron carrier => a [histone H3]-L-lysine-4 + 2 formaldehyde + 2 reduced unknown electron carrier (EC 1.14.99.66; RXN-20644)
   enzyme: [protein]-N6,N6-dimethyl-L-lysine demethylase [Homo sapiens], encoded by KDM1A (O60341); cofactors: FAD; located in nuclear lumen, nucleus
   enzyme: [protein]-N6,N6-dimethyl-L-lysine demethylase [Homo sapiens], encoded by KDM1B (Q8NB78); located in nucleus
- aurachin C + oxygen + NAD(P)H + H+ => 4-hydroxy-2-methyl-3-oxo-4-farnesyl-3,4-dihydroquinoline-1-oxide + NAD(P)+ + H2O (EC 1.14.13.222; RXN-17335)
   enzyme: aurachin C monooxygenase/isomerase [Allostigmatella aurantiaca Sg a15], encoded by auaG (H1ZZA4); cofactors: FAD
- cholesterol + 6 reduced ferredoxin [iron-sulfur] cluster + 5 H+ + 3 oxygen => (25R)-3β-hydroxycholest-5-en-26-oate + 6 oxidized ferredoxin [iron-sulfur] cluster + 4 H2O (EC 1.14.15.28; RXN-17659)
   enzyme: cholesterol C26 monooxygenase [(25R)-3β-hydroxycholest-5-en-26-oate forming] [Mycobacterium tuberculosis], encoded by cyp142 (Rv3518c); located in inner membrane (sensu Actinobacteria), cell wall (sensu Actinobacteria)
- (+)-7-epi-12-hydroxyjasmonoyl-L-phenylalanine + 2 reduced [NADPH-hemoprotein reductase] + 2 oxygen => (+)-7-epi-12-hydroxy-12-oxojasmonoyl-L-phenylalanine + 2 oxidized [NADPH-hemoprotein reductase] + 3 H2O + H+ (EC 1.14.14.49; RXN-18488)
   enzyme: 12-hydroxyjasmonoyl-L-phenylalanine 12-hydroxylase [Arabidopsis thaliana], encoded by CYP94C1 (At2g27690)
- ent-isokaurene + 2 oxygen + 2 reduced [NADPH-hemoprotein reductase] => ent-isokaurene-2β,3β-diol + 2 H2O + 2 oxidized [NADPH-hemoprotein reductase] (EC 1.14.14.76; RXN-18939)
   enzyme: ent-isokaurene-C2/3-hydroxylase [Oryza sativa], encoded by CYP71Z6 (Os02g0570500)
- N-geranyl-L-glutamate + 3 oxygen + 3 reduced [NADPH-hemoprotein reductase] => N-(7'-carboxy-7'-demethylgeranyl)-L-glutamate + 3 oxidized [NADPH-hemoprotein reductase] + 4 H2O + H+ (EC 1.14.14.-; RXN-20870)
   enzyme: N-geranyl-L-glutamate oxygenase, gene not recorded; cofactors: Fe3+
- abieta-7,13-dien-18-ol + 2 reduced [NADPH-hemoprotein reductase] + 2 oxygen => abieta-7,13-diene-18-oate + 2 oxidized [NADPH-hemoprotein reductase] + 3 H2O + H+ (EC 1.14.14.145; RXN-12799)
   enzyme: abietadienol hydroxylase [Pinus taeda], encoded by CYP720B1 (Q50EK6)
- cholesterol + 6 reduced ferredoxin [iron-sulfur] cluster + 5 H+ + 3 oxygen => (25S)-3β-hydroxycholest-5-en-26-oate + 6 oxidized ferredoxin [iron-sulfur] cluster + 4 H2O (EC 1.14.15.29; RXN-12701)
   enzyme: cholest-5-en-3β-ol 26-monooxygenase [Rhodococcus jostii], encoded by cyp125 (RHA1_ro04679); cofactors: heme b
   enzyme: cholesterol C26-monooxygenase [Mycobacterium tuberculosis], encoded by cyp125 (Rv3545c)
- terpendole E + 3 reduced [NADPH-hemoprotein reductase] + 3 oxygen => terpendole B + 3 oxidized [NADPH-hemoprotein reductase] + 4 H2O + formate + H+ (EC 1.14.14.-; RXN-19725)
   enzyme: terpendole E monooxygenase [Epichloe festucae], encoded by LtmP (J7FIJ3)
- a [histone H3] N6,N6-dimethyl-L-lysine-9 + 2 2-oxoglutarate + 2 oxygen => a [histone H3]-L-lysine-9 + 2 formaldehyde + 2 succinate + 2 CO2 (EC 1.14.11.65; RXN-20641)
   enzyme: [histone H3] N6,N6-dimethyl-L-lysine-9 demethylase [Homo sapiens], encoded by KDM3B (Q7LBC6); cofactors: Fe2+; located in nuclear lumen, nucleus
   enzyme: [histone H3]-N6,N6-dimethyl-L-lysine-9 demethylase [Homo sapiens], encoded by HR (O43593); cofactors: Fe2+; located in nuclear lumen, nucleus
   enzyme: [histone H3]-N6,N6-dimethyl-L-lysine-9 demethylase [Homo sapiens], encoded by KDM3A (Q9Y4C1); cofactors: Fe2+; located in cytoplasm, nuclear lumen, nucleus
   enzyme: Histone lysine demethylase PHF8 [Homo sapiens], encoded by KDM7B (Q9UPP1); located in nuclear membrane, nucleolus, nucleus
- fluorobenzene + oxygen + NADH + H+ => 4-fluorophenol + H2O + NAD+ (EC 1.14.13.236; RXN-18390)
   enzyme: fluorobenzene 4-monooxygenase [Pseudomonas mendocina], encoded by tmoA (Q00456) + tmoB (Q00457) + tmoE (Q00460) + tmoD (Q00459) + tmoC (Q00458) + tmoF (Q03304)
- 3 2-oxoglutarate + 3 oxygen + L-arginine + 3 H+ => 2 ethene + 7 CO2 + succinate + guanidinium + (S)-1-pyrroline-5-carboxylate + 3 H2O (EC 1.14.11.-; RXN-12535)
   enzyme: ethylene forming enzyme [Pseudomonas syringae], encoded by efe (P32021)
- chlorophyllide a + 2 oxygen + 2 NADPH + 2 H+ => chlorophyllide b + 3 H2O + 2 NADP+ (EC 1.14.13.122; RXN-13398)
   enzyme: Chlorophyllide a oxygenase, chloroplastic [Arabidopsis thaliana], encoded by CAO (At1g44446); located in thylakoid membrane, chloroplast inner membrane
- dehydroabietadienol + 2 reduced [NADPH-hemoprotein reductase] + 2 oxygen => dehydroabietate + 2 oxidized [NADPH-hemoprotein reductase] + 3 H2O + H+ (EC 1.14.14.145; RXN-19786)
   enzyme: dehydroabietadienol hydroxylase [Pinus taeda], encoded by CYP720B1 (Q50EK6)
- adonixanthin + 2 NADH + 2 H+ + 2 oxygen <=> 2,3,2',3'-tetrahydroxy-β,β-caroten-4-one + 2 NAD+ + 2 H2O (EC 1.14.13.-; RXN-16441)
   enzyme: adonixanthin hydroxylase [Brevundimonas sp. SD212], encoded by crtG (Q4W8A9)
   enzyme: adonixanthin hydroxylase [Brevundimonas aurantiaca], encoded by crtG (Q0GXS3)
- laurate + a reduced [NADPH-hemoprotein reductase] + oxygen => 12-hydroxylaurate + an oxidized [NADPH-hemoprotein reductase] + H2O (EC 1.14.14.M34; RXN-11336)
   enzyme: laurate monooxygenase, gene not recorded
   enzyme: laurate 12-monoxygenase, gene not recorded
   enzyme: laurate ω-hydroxylase, gene not recorded
   enzyme: laurate ω-hydroxylase [Petunia x hybrida], encoded by CYP76B9 (Q14T82)
- 4-nitrotoluene + oxygen + NADH => 4-methylcatechol + nitrite + NAD+ (EC 1.14.12.23; RXN-16798)
   enzyme: 4-nitrotoluene 1,2-dioxygenase [Comamonas sp. JS765], encoded by nbzAb (Q8RTL5) + nbzAd (Q8RTL3) + nbzAc (Q8RTL4); cofactors: a Rieske [2Fe-2S] iron-sulfur cluster, FAD
   enzyme: nitroarene dioxygenase [Comamonas sp. JS765], encoded by nbzAa
- lithocholate + a reduced [NADPH-hemoprotein reductase] + oxygen => hyodeoxycholate + an oxidized [NADPH-hemoprotein reductase] + H2O (EC 1.14.14.57; RXN-7977)
   enzyme: lithocholate monooxygenase [Homo sapiens], encoded by CYP3A4 (P08684); located in endoplasmic reticulum membrane, cytoplasm, endoplasmic reticulum
- ambiguine L + 2-oxoglutarate + oxygen + chloride + H+ => ambiguine K + succinate + CO2 + H2O (EC 1.14.20.14; RXN-19288)
   enzyme: ambiguine L chlorinase [Fischerella ambigua UTEX 1903], encoded by ambO5 (V5TDH1); cofactors: Fe2+
- (2E,6E)-farnesyl diphosphate + 2 reduced ferredoxin [iron-sulfur] cluster + oxygen + 2 H+ => (2E,6E,10E)-12-hydroxy-3,7,11-trimethyldodeca-2,6,10-trien-1-yl phosphonatooxyphosphonate + H2O + 2 oxidized ferredoxin [iron-sulfur] cluster (EC 1.14.15.14; RXN-16851)
   enzyme: (2E,6E)-farnesyl diphosphate ω-hydroxylase [Mycobacterium tuberculosis], encoded by cyp124 (Rv2266)
- (2-aminobenzoyl)acetate + oxygen + NADPH + H+ => 2-(hydroxylamino)benzoylacetate + H2O + NADP+ (EC 1.14.13.-; RXN-17712)
   enzyme: 2-aminobenzoylacetate N-monooxygenase [Pseudomonas aeruginosa], encoded by pqsL (Q9HWJ1)
- a flavanone + 2-oxoglutarate + oxygen => a flavone + succinate + CO2 + H2O (EC 1.14.20.5; RXN-8000)
   enzyme: flavone synthase [Petroselinum crispum], encoded by FNSI (Q7XZQ8); cofactors: Fe2+; activated by L-ascorbate; inhibited by Zn2+, 2,4-pyridinedicarboxylate (competitive), Cu2+
- 1-chloro-3-nitrobenzene + oxygen + NADH => 4-chlorocatechol + nitrite + NAD+ (EC 1.14.12.23; RXN-16795)
   enzyme: 1-chloro-3-nitrobenzene dioxygenase (4-chlorocatechol-forming), encoded by cnbAa (F4Y9I5) + cnbAb (F4Y9I4) + cnbAc (F4Y9J0) + cnbAd (F4Y9J1); cofactors: a Rieske [2Fe-2S] iron-sulfur cluster
- a [glycerolipid]-γ-linolenate + oxygen + 2 ferrocytochrome b5 + 2 H+ => a [glycerolipid]-α-parinarate + 2 H2O + 2 ferricytochrome b5 (EC 1.14.19.33; RXN-16159)
   enzyme: γ-linoleoyl-lipid Δ12 conjugase, gene not recorded (protein acyl-lipid Δ12 conjugase)
- indole + oxygen + NADH + H+ => indoxyl + H2O + NAD+ (EC 1.14.13.235; RXN-14713)
   enzyme: indole monooxygenase [Pseudomonas putida], encoded by iacA (E6B08_12580); cofactors: FAD
   enzyme: indole monooxygenase, gene not recorded
   enzyme: indole-3-acetate monooxygenase, encoded by idoA
- L-threonine + 2-oxoglutarate + oxygen => 4-hydroxy-L-threonine + succinate + CO2 (EC 1.14.11.-; RXN-13639)
   enzyme: L-threonine 4-hydroxylase [Bordetella petrii], encoded by tdo (A9IE89)
- indole + oxygen + a reduced [NADPH-hemoprotein reductase] => indoxyl + H2O + an oxidized [NADPH-hemoprotein reductase] (EC 1.14.14.-; RXN-17628)
   enzyme: indole monooxygenase [Homo sapiens], encoded by CYP2E1 (P05181); located in endoplasmic reticulum membrane
- nonyl sulfate + oxygen + 2-oxoglutarate => 1-nonanal + succinate + CO2 + sulfate + H+ (EC 1.14.11.77; RXN-20186)
   enzyme: nonyl sulfate sulfatase [Pseudomonas putida], encoded by atsK (Q9WWU5); cofactors: Fe2+
- L-leucine + 2-oxoglutarate + oxygen => 4-hydroxy-L-leucine + succinate + CO2 (EC 1.14.11.-; RXN-13636)
   enzyme: L-leucine 4-hydroxylase [Bordetella petrii], encoded by tdo (A9IE89)
   enzyme: L-leucine-4-hydroxylase [Bacillus thuringiensis], encoded by ido (E2GIN1); cofactors: Fe3+
- calcidiol + 2 reduced  adrenodoxin + 2 H+ + oxygen => secalciferol + 2 oxidized adrenodoxin + H2O (EC 1.14.15.16; RXN-12069)
   enzyme: calcidiol 24-hydroxylase [Rattus norvegicus], encoded by Cyp24a1 (Q09128)
   enzyme: 1,25-dihydroxyvitamin D(3) 24-hydroxylase [Homo sapiens], encoded by CYP24A1 (Q07973)
- N,N-dimethylaniline + oxygen + NADPH + H+ => N,N-dimethylaniline-N-oxide + H2O + NADP+ (EC 1.14.13.8; 1.14.13.8-RXN)
   enzyme: dimethylaniline monooxygenase [Homo sapiens], encoded by FMO3 (P31513)
- torulene + oxygen => 4-ketotorulene + H2O (EC 1.14.99.-; RXN-8217)
   enzyme: β-ring carotenoid 4-ketolase [Xanthophyllomyces dendrorhous], encoded by crtS (Q3HR17)
- acetochlor + oxygen + 2 reduced ferredoxin [iron-sulfur] cluster + 2 H+ => 2-chloro-N-(2-ethyl,6-methylphenyl)acetamide + ethyl formate + 2 oxidized ferredoxin [iron-sulfur] cluster + H2O (EC 1.14.15.23; RXN-17549)
   enzyme: acetochlor N-ethylformylase [Rhizorhabdus wittichii DC-6], encoded by cndA (HY78_30640); activated by Mg2+, Fe2+
- calcitriol + 2 reduced  adrenodoxin + oxygen + 2 H+ => calcitetrol + 2 oxidized adrenodoxin + H2O (EC 1.14.15.16; RXN-9830)
   enzyme: 1,25-dihydroxyvitamin D(3) 24-hydroxylase [Homo sapiens], encoded by CYP24A1 (Q07973)
   enzyme: calcitriol 24-hydroxylase [Rattus norvegicus], encoded by Cyp24a1 (Q09128); inhibited by ketoconazole, 1α-hydroxyvitamin D3 (competitive), vitamin D2, 7,8-benzoflavone, vitamin D3, carbon monoxide
- N-methyl-N-[(2S)-1-phenylpropan-2-yl]hydroxylamine + oxygen + NADPH + H+ => (Z)-methyl(oxido)(1-phenylpropan-2-ylidene)azanium + 2 H2O + NADP+ (EC 1.14.13.8; RXN-19394)
   enzyme: N-methyl-N-[(2S)-1-phenylpropan-2-yl]hydroxylamine N-monooxygenase [Homo sapiens], encoded by FMO3 (P31513)
- UMP + 2-oxoglutarate + oxygen => 5'-dehydrouridine + succinate + CO2 + phosphate (EC 1.14.11.49; RXN-14397)
   enzyme: uridine-5'-monophosphate:2-oxoglutarate dioxygenase [Streptomyces sp. SANK 60405], encoded by lipL (D4QF25); cofactors: Fe2+; inhibited by Zn2+
- decan-2-one + NADPH + H+ + oxygen => octyl acetate + NADP+ + H2O (EC 1.14.13.M76; RXN-21013)
   enzyme: 2-decanone monooxygenase [Pseudomonas putida], encoded by ethA (PP_2805); cofactors: FAD; located in cytosol
- hapalindole U + 2-oxoglutarate + oxygen + chloride + H+ => hapalindole G + succinate + CO2 + H2O (EC 1.14.20.14; RXN-19285)
   enzyme: hapalindole U chlorinase [Fischerella ambigua UTEX 1903], encoded by ambO5 (V5TDH1); cofactors: Fe2+
- 15-methyl-palmitate + 2 reduced ferredoxin [iron-sulfur] cluster + oxygen + 2 H+ => 16-hydroxy-15-methyl-palmitate + H2O + 2 oxidized ferredoxin [iron-sulfur] cluster (EC 1.14.15.14; RXN-16848)
   enzyme: 15-methyl-palmitate ω-hydroxylase [Mycobacterium tuberculosis], encoded by cyp124 (Rv2266)
- 1-O-alkyl-sn-glycerol + a 5,6,7,8-tetrahydropteridine + oxygen => 1-(1-hydroxyalkyl)-sn-glycerol + a 4a-hydroxytetrahydropteridine (EC 1.14.16.5; GLYCERYL-ETHER-MONOOXYGENASE-RXN)
   enzyme: glyceryl-ether monooxygenase [Rattus norvegicus], encoded by Agmo (A0JPQ8)
- 2 nitric oxide + 2 oxygen + NAD(P)H => 2 nitrate + NAD(P)+ + H+ (EC 1.14.12.17; R621-RXN)
   enzyme: nitric oxide dioxygenase [Escherichia coli], encoded by hmp (b2552); cofactors: protoheme, FAD; inhibited by miconazole, carbon monoxide, hydrogen cyanide; located in periplasm (sensu Gram-negative Bacteria), cytosol
- hexyl sulfate + oxygen + 2-oxoglutarate => 1-hexanal + succinate + CO2 + sulfate + H+ (EC 1.14.11.77; RXN-20183)
   enzyme: hexyl sulfate sulfatase [Pseudomonas putida], encoded by atsK (Q9WWU5); cofactors: Fe2+
- propane + oxygen + NADH + H+ => propan-1-ol + NAD+ + H2O (EC 1.14.13.230; RXN-17639)
   enzyme: propane monooxygenase [Thauera butanivorans], encoded by bmoD (Q8KH14) + bmoB (Q8KQE8) + bmoC (Q8KQE6) + bmoZ (Q8KQE7) + bmoY (Q8KQE9) + bmoX (Q8KQF0); cofactors: a [2Fe-2S] iron-sulfur cluster, binuclear non-heme iron cluster; inhibited by propanoate (irreversible)
- palmitoyl-CoA + oxygen + 2 ferrocytochrome b5 + 2 H+ => sapienoyl-CoA + 2 H2O + 2 ferricytochrome b5 (EC 1.14.19.3; RXN-16065)
   enzyme: palmitoyl-CoA 6-desaturase [Homo sapiens], encoded by FADS2 (O95864); located in endoplasmic reticulum membrane, plasma membrane (sensu Animalia)
- amphetamine + oxygen + NADPH => N-(1-phenylpropan-2-yl)hydroxylamine + H2O + NADP+ (EC 1.14.13.8; RXN-19391)
   enzyme: amphetamine N-monooxygenase [Homo sapiens], encoded by FMO3 (P31513)
- (5α)-campestan-3-one + oxygen + a reduced [NADPH-hemoprotein reductase] => (22S,24R)-22-hydroxy-5α-ergostan-3-one + H2O + an oxidized [NADPH-hemoprotein reductase] (EC 1.14.14.178; RXN-4230)
   enzyme: (5α)-campestan-3-one hydroxylase [Arabidopsis thaliana], encoded by CYP90B1 (At3g50660)
- decan-4-one + NADPH + H+ + oxygen => hexyl butanoate + NADP+ + H2O (EC 1.14.13.M76; RXN-21010)
   enzyme: 4-decanone monooxygenase [Pseudomonas putida], encoded by ethA (PP_2805); cofactors: FAD; located in cytosol
- a phytoceramide + oxygen + 2 ferrocytochrome b5 + 2 H+ => an (8Z)-4-hydroxy-sphing-8-enine-ceramide + 2 ferricytochrome b5 + 2 H2O (EC 1.14.19.29; RXN-16375)
   enzyme: sphingolipid 8Z-desaturase [Arabidopsis thaliana], encoded by SLD1 (At3g61580); located in endoplasmic reticulum membrane
   enzyme: sphingolipid 8Z-desaturase, gene not recorded (protein sphingolipid 8-desaturase)
- (+)-camphor + NADPH + H+ + oxygen => (+)-6-exo-hydroxycamphor + NADP+ + H2O (EC 1.14.13.161; RXN-13324)
   enzyme: (+)-camphor 6-exo-hydroxylase, gene not recorded; cofactors: Mn2+
- 3-oxo-23,24-bisnorchol-4-en-22-oate + oxygen + 2 reduced ferredoxin [iron-sulfur] cluster + 2 H+ => 3-one-9-hydroxy-23,24-bisnorchol-4-en-22-oate + 2 oxidized ferredoxin [iron-sulfur] cluster + H2O (EC 1.14.15.30; RXN-12740)
   enzyme: 3-oxo-23,24-bisnorchol-4-en-22-oate 9α-hydroxylase [Mycobacterium tuberculosis], encoded by kshA (Rv3526)
- linoleoyl-CoA + oxygen + 2 ferrocytochrome b5 + 2 H+ => α-linolenoyl-CoA + 2 H2O + 2 ferricytochrome b5 (EC 1.14.19.13; RXN-16228)
   enzyme: linoleoyl-CoA 15-desaturase [Sorghum bicolor], encoded by DES3 (Sb05g000390)
- (-)-menthone + NADPH + H+ + oxygen => (4R,7S)-7-isopropyl-4-methyloxepan-2-one + NADP+ + H2O (EC 1.14.13.105; RXN-9441)
   enzyme: (-)-menthone monooxygenase, gene not recorded (protein monocyclic monoterpene ketone monooxygenase)
- an ornithine lipid + 2-oxoglutarate + oxygen => a 2-hydroxyornithine lipid + succinate + CO2 (EC 1.14.11.58; RXN-18677)
   enzyme: ornithine lipid ester-linked acyl 2-hydroxylase [Rhizobium tropici CIAT 899], encoded by olsC (L0LL45)
- butyl sulfate + oxygen + 2-oxoglutarate => 1-butanal + succinate + CO2 + sulfate + H+ (EC 1.14.11.77; RXN-20180)
   enzyme: butyl sulfate sulfatase [Pseudomonas putida], encoded by atsK (Q9WWU5); cofactors: Fe2+
- a flavonoid + oxygen + a reduced [NADPH-hemoprotein reductase] => a 3'-hydroxy-flavonoid + H2O + an oxidized [NADPH-hemoprotein reductase] (EC 1.14.14.82; FLAVONOID-3-MONOOXYGENASE-RXN)
   enzyme: flavonoid 3'-monooxygenase [Oryza sativa], encoded by CYP75B3 (Os10g0320100)
   enzyme: flavonoid 3'-hydroxylase [Oryza sativa], encoded by CYP75B4 (Os10g0317900)
- 7-deoxyloganin + oxygen + a reduced [NADPH-hemoprotein reductase] => loganin + H2O + an oxidized [NADPH-hemoprotein reductase] (EC 1.14.14.85; 1.14.13.74-RXN)
   enzyme: deoxyloganin 7-hydroxylase, gene not recorded
- 2-iodobenzoate + NADH + H+ + oxygen => catechol + iodide + NAD+ + CO2 (EC 1.14.12.13; RXN-10444)
   enzyme: 2-iodobenzoate 1,2-dioxygenase [Burkholderia cepacia], encoded by cbdB (Q51602) + cbdA (Q51601) + cbdC (Q51603)
- phenol + oxygen + FADH2 => catechol + H2O + FAD + H+ (EC 1.14.14.20; RXN-17504)
   enzyme: phenol 2-monooxygenase (FADH2) [Parageobacillus thermoglucosidasius], encoded by pheA1 (Q9LAG3)
- 4-bromodiphenyl ether + oxygen + NADH + H+ <=> 4-bromo-2,3-dihydrodiol-diphenyl ether + NAD+ (EC 1.14.12.18; RXN-17341)
   enzyme: 4-bromodiphenyl ether 2,3-dioxygenase [Cupriavidus sp. WS], encoded by bphA4 (A0A097SRE8) + bphA3 (A0A097SRF0) + bphA1 (A0A097SRH9) + bphA2 (A0A097SRF7)
- 2-chloro-4-nitrotoluene + oxygen + NADH => 3-chloro-4-methylcatechol + nitrite + NAD+ (EC 1.14.12.23; RXN-16802)
   enzyme: 2-chloro-4-nitrotoluene 1,2-dioxygenase [Comamonas sp. JS765], encoded by nbzAb (Q8RTL5) + nbzAd (Q8RTL3) + nbzAc (Q8RTL4); cofactors: a Rieske [2Fe-2S] iron-sulfur cluster, FAD
   enzyme: nitroarene dioxygenase [Comamonas sp. JS765], encoded by nbzAa
- gibberellin A13 + 2-oxoglutarate + oxygen => gibberellin A43 + succinate + CO2 (EC 1.14.11.-; RXN-6542)
   enzyme: gibberellin A13,oxoglutarate:oxygen oxidoreductase [Cucurbita maxima], encoded by GA3ox1 (O24417)
